LMO2 (LIM domain only 2 (rhombotin-like 1))
Signalling relations curated in SPIKE. Organism: Homo sapiens.

- Upstream: MIR223 inhibits (-) LMO2. Luciferase activity assay [Yuan 2009, PMID 19017354] [Felli 2009, PMID 19278969]
- Interacts with: GATA3 (IP) [PMID 16189514]; GATA1 (IP) [PMID 16189514]; RBBP8 (IP) [PMID 11751867, 16189514]; RP1 (Y2H) [PMID 16189514]; DAZAP2 (IP) [PMID 16189514, 16713569]; ISL1 (IP) [PMID 16189514]; EHMT2 (IP) [PMID 16189514]; STAT1 (IP) [PMID 16189514]; AFDN [PMID 12067721]; RLIM (IP) [PMID 11882901, 16189514]; MAPRE3 (IP) [PMID 16189514]; MAPRE2 (IP) [PMID 16189514]; NHLH1 (IP) [PMID 16189514]